RSL24D1P3 (Homo sapiens): relations recorded in Comparative Toxicogenomics Database

RSL24D1P3 is affected by 17beta-estradiol [PMID 22574217].